Relations of Homo sapiens CELA2A in Comparative Toxicogenomics Database, through Pathway Commons

CELA2A is affected by Arsenic [PMID 25304211]; Arsenic Trioxide [PMID 15761015]; Resveratrol [PMID 23557933]; aflatoxin B1 [PMID 27153756]; benzo[e]pyrene [PMID 30157460]; doxorubicin [PMID 29803840]; methapyrilene [PMID 30157460]; phenytoin [PMID 14741686].